MNXR156474: Lipopolysaccharide with a short O-antigenconsisting of 15 repeat unitsgroup O:17 export

Reaction: Extracellular lipopolysaccharide group O:17 with a short O antigen polysaccharide [side 1] = Extracellular lipopolysaccharide group O:17 with a short O antigen polysaccharide [side 2]
Mass and charge balanced. Transport between compartments.
Compounds:
- Extracellular lipopolysaccharide group O:17 with a short O antigen polysaccharide (MNXM1092088; biggM:LPS17_ST)

The same reaction in each source database:
- BiGG EX_LPS17_ST_e (Lipopolysaccharide with a short O-antigenconsisting of 15 repeat unitsgroup O:17 export): Extracellular lipopolysaccharide group O:17 with a short O antigen polysaccharide [model boundary] = Extracellular lipopolysaccharide group O:17 with a short O antigen polysaccharide [extracellular]
- BiGG LPS17TST (Lipopolysaccharide with a short O-antigen consisting of 15 repeat units group O:17 lpt translocase via ATP binding cassette): Extracellular lipopolysaccharide group O:17 with a short O antigen polysaccharide [extracellular] = Extracellular lipopolysaccharide group O:17 with a short O antigen polysaccharide [periplasm]
